# hsa-miR-614

Organism: Homo sapiens
Source: miRTarBase
Content: experimentally tested microRNA to target interactions; genes are those of the organism named

Weak evidence from HITS-CLIP, PMID 23824327 (4):
SOD2, SYT7, UTP20, CDNF

Weak evidence from PAR-CLIP, PMID 20371350 (1):
RAD54L2

Weak evidence from PAR-CLIP, PMID 22012620 (2):
CRISPLD2 VN1R1

Weak evidence from PAR-CLIP, PMID 23446348 (1):
PER1

Weak evidence from PAR-CLIP, PMID 27292025 (1):
CFAP298
